Possible Homo sapiens genes, matched automatically to the figure's text: RPIA, PPIA, PSD, MAG
Possible Mus musculus genes, matched automatically to the figure's text: pma, Rpia, Ppia, Psd, Mag

Caption: Screening of Mtb virulence proteins that interact with proteins from macrophages. (a) Scheme of protein screening approach. Briefly, differentiated THP‐1 macrophages were infected at a multiplicity of infection (MOI) of 10 with the virulent strain H37Rv and avirulent strain H37Ra for 12 hr, respectively, and the cell lysates of the macrophages were incubated with the Mtb proteome microarray. Then, the differential Mtb proteins that bound to the macrophage proteins were analysed. This presented as the one replicate from two independent experiments. (b) The subnetwork of the differential proteins related to cell wall. The interaction between differential proteins was analysed by STRING (p < .05) and the subnetworks were obtained from sorting interaction networks according to the GO and KEGG terms using BiNGO v3.0.3 software
Paper: Fatty acylCoA synthetase FadD13 regulates proinflammatory cytokine secretion dependent on the NF‐κB signalling pathway by binding to eEF1A1. Sha Wei, et al. Cell Microbiol. 2019 Dec;21(12):e13090. PMC6899955, F1
Pathway figure: Screening of Mtb virulence proteins that interact with proteins from macrophages
